Methanogenesis from CO(2) in Methanobrevibacter ruminantium (strain ATCC 35063 / DSM 1093 / JCM 13430 / OCM 146 / M1) (Methanobacterium ruminantium)

Class: One-carbon metabolism

Sub-pathway: methyl-coenzyme M from 5,10-methylene-5,6,7,8-tetrahydromethanopterin
Step 2 of 2: Tetrahydromethanopterin S-methyltransferase subunit A 1, gene mtrA1 (mru_1919), UniProt D3E045, EC 7.2.1.4
  5-methyl-5,6,7,8-tetrahydromethanopterin + coenzyme M + 2 Na(+)(in) = 5,6,7,8-tetrahydromethanopterin + methyl-coenzyme M + 2 Na(+)(out) [RHEA:53492]
  Cofactors: 5-hydroxybenzimidazolylcob(I)amide
  Location: Cell membrane; Single-pass membrane protein
  Function: Part of a complex that catalyzes the formation of methyl-coenzyme M and tetrahydromethanopterin from coenzyme M and methyl-tetrahydromethanopterin. This is an energy-conserving, sodium-ion translocating step.
  Evidence for the pathway: by sequence model
Step 2 of 2: Tetrahydromethanopterin S-methyltransferase subunit A 2, gene mtrA2 (mru_0441), UniProt D3E0P6, EC 7.2.1.4
  5-methyl-5,6,7,8-tetrahydromethanopterin + coenzyme M + 2 Na(+)(in) = 5,6,7,8-tetrahydromethanopterin + methyl-coenzyme M + 2 Na(+)(out) [RHEA:53492]
  Cofactors: 5-hydroxybenzimidazolylcob(I)amide
  Location: Cell membrane; Single-pass membrane protein
  Function: Part of a complex that catalyzes the formation of methyl-coenzyme M and tetrahydromethanopterin from coenzyme M and methyl-tetrahydromethanopterin. This is an energy-conserving, sodium-ion translocating step.
  Evidence for the pathway: by sequence model
